# Inarigivir soproxil (USAN)
KEGG drug D11385

[Properties]
- Formula: C25H34N7O13PS
- Exact mass: 703.1673
- Mol weight: 703.62

[Efficacy]
- Antiviral

[Targets]
- RARRES3 (DDX58, RIG1)
- NOD2

[Pathways of the targets]
- NOD-like receptor signaling pathway (hsa04621)
- TNF signaling pathway (hsa04668)

[Classification]
- Target-based classification of drugs > Cytokines and receptors > Pattern recognition receptors > NOD-like receptors > NOD2
- Target-based classification of drugs > Enzymes > Hydrolases (EC3) > Carboxylic-ester hydrolases > RARRES3 (DDX58, RIG1)

[Comment]
- Treatment of viral infections

[Cross-references]
- CAS: 942123-43-5
- PubChem: 384585363
